Equation: fluoroacetyl-CoA + H2O = fluoroacetate + CoA + H(+)
Left side:
- fluoroacetyl-CoA [fluoroacetyl-CoA(4−)]: CHEBI:61623; formula C23H33FN7O17P3S, charge -4; SMILES CC(C)(COP(=O)([O-])OP(=O)([O-])OC[C@H]1O[C@@H](n2cnc3c(N)ncnc32)[C@H](O)[C@@H]1OP(=O)([O-])[O-])[C@@H](O)C(=O)NCCC(=O)NCCSC(=O)CF
- H2O [water]: CHEBI:15377; formula H2O, charge 0; SMILES O
Right side:
- fluoroacetate: CHEBI:18172; formula C2H2FO2, charge -1; SMILES O=C([O-])CF
- CoA [coenzyme A(4−)]: CHEBI:57287; formula C21H32N7O16P3S, charge -4; SMILES CC(C)(COP(=O)([O-])OP(=O)([O-])OC[C@H]1O[C@@H](n2cnc3c(N)ncnc32)[C@H](O)[C@@H]1OP(=O)([O-])[O-])[C@@H](O)C(=O)NCCC(=O)NCCS
- H(+) [hydron]: CHEBI:15378; formula H, charge 1; SMILES [H+]
Reaction SMILES (left to right): CC(C)(COP(=O)([O-])OP(=O)([O-])OC[C@H]1O[C@@H](N2C=NC3=C2N=CN=C3N)[C@H](O)[C@@H]1OP(=O)([O-])[O-])[C@@H](O)C(=O)NCCC(=O)NCCSC(=O)CF.[H]O[H]>>O=C([O-])CF.CC(C)(COP(=O)([O-])OP(=O)([O-])OC[C@H]1O[C@@H](N2C=NC3=C2N=CN=C3N)[C@H](O)[C@@H]1OP(=O)([O-])[O-])[C@@H](O)C(=O)NCCC(=O)NCCS.[H+]
Status: approved, chemically balanced.
Specific form of: an acyl-CoA + H2O = a carboxylate + CoA + H(+) (RHEA:70423)

Enzymes curated in Swiss-Prot (1 proteins, 1 organisms):
- Streptantibioticus cattleyicolor (Streptomyces cattleya): flK (Q1EMV2; experimental; PMID:16720268, PMID:20836570)

Literature: PMID:20430898, PMID:16720268

Enzyme classification: EC 3.1.2.29, fluoroacetyl-CoA thioesterase
Gene Ontology function: GO:0016289 acyl-CoA hydrolase activity
Cross-references: MetaCyc RXN-11749; KEGG R09643
Comment: Publishd in: "Fluoroacetyl-coenzyme-A hydrolase-like activity in Dichapetalum cymosum." Meyer J.J.M., Grobbelaar N., Vleggaar R., Louw A.I. J. Plant Physiol. 139:369-372 (1992).
Rhea entry RHEA:28542.
